Pathway: glycine biosynthesis
Organism: Pasteurella multocida (strain Pm70)

Class: Amino-acid biosynthesis

Sub-pathway: glycine from L-serine
Step 1 of 1: Serine hydroxymethyltransferase, gene glyA (PM0225), UniProt P57830, EC 2.1.2.1
  (6R)-5,10-methylene-5,6,7,8-tetrahydrofolate + glycine + H2O = (6S)-5,6,7,8-tetrahydrofolate + L-serine [RHEA:15481]
  Cofactors: pyridoxal 5'-phosphate
  Location: Cytoplasm
  Evidence for the pathway: by sequence model
